SynGO synapse annotation of Rpl10a
GO-CAM causal activity model. Organism: Rattus norvegicus.
Rationale: PSD fractions were prepared from rat forebrains and cerebellums and subjected to mass spectrometry. 13/11/2017 Pim - Proteins are compared as ratio's between forebrain and cerebellum abundance implying expression in both brain area's.. Experimental description: Subspecies, age or other: not specified.

Annotated activities:
1. activity of Rpl10a [cell fractionation, mass spectrometry: PMID 16507876]
   occurs in: postsynaptic density (part of cerebellum) [PMID 16507876]

2. activity of Rpl10a [cell fractionation, mass spectrometry: PMID 16507876]
   occurs in: postsynaptic density (part of forebrain) [PMID 16507876]

Gene products: Rpl10a